Vanadates
organism not stated, Comparative Toxicogenomics Database, MeSH D014638

Vanadates results in increased susceptibility to protein:
- LIF (PMID 22366233)

Interactions in context:
- Vanadates inhibits the reaction [Paclitaxel promotes the reaction [ABCB1 protein results in increased hydrolysis of Adenosine Triphosphate]] (PMID 32212926)
- Vanadates inhibits the reaction [Sulfasalazine promotes the reaction [ABCG2 protein results in increased hydrolysis of Adenosine Triphosphate]] (PMID 32212926)
- [Vanadates co-treated with Calcimycin co-treated with Arachidonic Acid] results in increased activity of ALOX5 protein (PMID 11698504)
- Vanadates promotes the reaction [LIF protein results in increased phosphorylation of and results in increased activity of STAT3 protein] (PMID 22366233)

Effects on cell and tissue processes:
- Vanadates results in increased astrocyte cell migration, in Astrocytes, Cells, Cultured (PMID 25793633)
- Vanadates inhibits the reaction [Calcitriol inhibits the reaction [GC protein results in increased cell chemotaxis]], in Neutrophils (PMID 16115686)
- Vanadates inhibits the reaction [Phenol results in increased chloride transmembrane transport] (PMID 30590068)
- Vanadates inhibits the reaction [Phenol results in increased protein modification process] (PMID 30590068)
